Organism: Homo sapiens

Complexes listed under this subunit:
- NAE: [this subunit] x2, UBA3 x2 [CORUM, Compleat, ComplexPortal, PDB, SIGNOR, hu.MAP2; PMID 9545234, 17220875, 14755292, 12646924, 19352404; PDB:1yov]

Subunit: NAE1